AMP biosynthesis via salvage pathway in Arthrobacter sp. (strain FB24)

Class: Purine metabolism

Sub-pathway: AMP from adenine
Step 1 of 1: Adenine phosphoribosyltransferase, gene apt (Arth_1509), UniProt A0JV33, EC 2.4.2.7
  AMP + diphosphate = 5-phospho-alpha-D-ribose 1-diphosphate + adenine [RHEA:16609]
  Location: Cytoplasm
  Evidence for the pathway: by sequence model
